Phospholipid metabolism in Dehalococcoides mccartyi (strain CBDB1)

Class: Lipid metabolism

Member: Phosphate acyltransferase, gene plsX (cbdbA517), UniProt Q3ZZV6, EC 2.3.1.274
  a fatty acyl-[ACP] + phosphate = an acyl phosphate + holo-[ACP] [RHEA:42292]
  Location: Cytoplasm
  Function: Catalyzes the reversible formation of acyl-phosphate (acyl-PO(4)) from acyl-[acyl-carrier-protein] (acyl-ACP). This enzyme utilizes acyl-ACP as fatty acyl donor, but not acyl-CoA.
  Evidence for the pathway: by sequence model
Member: Glycerol-3-phosphate acyltransferase 1, gene plsY1 (cbdbA10), UniProt Q3ZWB4, EC 2.3.1.275
  an acyl phosphate + sn-glycerol 3-phosphate = a 1-acyl-sn-glycero-3-phosphate + phosphate [RHEA:34075]
  Location: Cell membrane; Multi-pass membrane protein
  Function: Catalyzes the transfer of an acyl group from acyl-phosphate (acyl-PO(4)) to glycerol-3-phosphate (G3P) to form lysophosphatidic acid (LPA). This enzyme utilizes acyl-phosphate as fatty acyl donor, but not acyl-CoA or acyl-ACP.
  Evidence for the pathway: by sequence model
Member: Glycerol-3-phosphate acyltransferase 2, gene plsY2 (cbdbA924), UniProt Q3ZXW1, EC 2.3.1.275
  an acyl phosphate + sn-glycerol 3-phosphate = a 1-acyl-sn-glycero-3-phosphate + phosphate [RHEA:34075]
  Location: Cell membrane; Multi-pass membrane protein
  Evidence for the pathway: by sequence model
Member: Glycerol-3-phosphate acyltransferase 3, gene plsY3 (cbdbA1355), UniProt Q3ZYV4, EC 2.3.1.275
  an acyl phosphate + sn-glycerol 3-phosphate = a 1-acyl-sn-glycero-3-phosphate + phosphate [RHEA:34075]
  Location: Cell membrane; Multi-pass membrane protein
  Function: Catalyzes the transfer of an acyl group from acyl-phosphate (acyl-PO(4)) to glycerol-3-phosphate (G3P) to form lysophosphatidic acid (LPA). This enzyme utilizes acyl-phosphate as fatty acyl donor, but not acyl-CoA or acyl-ACP.
  Evidence for the pathway: by sequence model
Member: Glycerol-3-phosphate acyltransferase 4, gene plsY4 (cbdbA1705), UniProt Q3ZW79, EC 2.3.1.275
  an acyl phosphate + sn-glycerol 3-phosphate = a 1-acyl-sn-glycero-3-phosphate + phosphate [RHEA:34075]
  Location: Cell membrane; Multi-pass membrane protein
  Evidence for the pathway: by sequence model
